Terpenoid biosynthesis in Streptomyces clavuligerus

Class: Secondary metabolite biosynthesis

Member: (+)-T-muurolol synthase ((2E,6E)-farnesyl diphosphate cyclizing), gene SCLAV_p0068, UniProt B5GW45, EC 4.2.3.98
  (2E,6E)-farnesyl diphosphate + H2O = (+)-T-muurolol + diphosphate [RHEA:32011] PMID:21276937
  Cofactors: Mg(2+)
  Evidence for the pathway: by similarity
Member: Hydropyrene synthase, gene SCLAV_p0765, UniProt D5SK09, EC 4.2.3.201, 4.2.3.202, 4.2.3.203
  (2E,6E,10E)-geranylgeranyl diphosphate => hydropyrene + diphosphate [RHEA:59224] PMID:25605043, PMID:28696553
  (2E,6E,10E)-geranylgeranyl diphosphate + H2O => hydropyrenol + diphosphate [RHEA:59232] PMID:25605043, PMID:28696553
  (2E,6E,10E)-geranylgeranyl diphosphate => isoelisabethatriene + diphosphate [RHEA:59236] PMID:25605043, PMID:28696553
  Cofactors: Mg(2+)
  Evidence for the pathway: curator inference
